Possible Homo sapiens genes, matched automatically to the figure's text: ZHX2, ARAF, BRAF, RAF1, MAP2K7, MAP2K1, MAP2K2, AKT1, AKT2, AKT3, GTF2H2, IFI44, WDR77, H3P33, PSMC6, CDKL1, CDK20, NUP43, H3P30

Caption: BN and GBN results from real flow cytometry data, using one perturbation per sample. BN results are shown on the left, GBN results on the right. The BN model misses 1 edge and fails to orient 2 edges, the GBN model misses no edges but fails to orient one edge.
Paper: LEARNING CYCLIC SIGNALING PATHWAY STRUCTURES WHILE MINIMIZING DATA REQUIREMENTS. K. SACHS, et al. Pac Symp Biocomput. :63-74. PMC4230695, F4
Pathway figure: BN and GBN results from real flow cytometry data, using one perturbation per sample
